MNXR163763: reaction in the MetaNetX namespace

Reaction: UDP (MNXM1102130) + G13098 (MNXM521715) = UDP-D-glucuronate (MNXM1104892) + G13097 (MNXM521714)
Not balanced or not checked.
Compounds:
- UDP (MNXM1102130; keggG:G10619)
- G13098 (MNXM521715; keggG:G13098)
- UDP-D-glucuronate (MNXM1104892; keggG:G10612)
- G13097 (MNXM521714; keggG:G13097)
EC numbers: 2.4.1.-

The same reaction in each source database:
- KEGG R12298: G13097 + UDP-D-glucuronate <=> G13098 + UDP
